MNXR202263: reaction in the MetaNetX namespace

Reaction: 2 Na(+) (MNXM27) [side 1] + chloride (MNXM735978) [side 1] + D-leucine (MNXM8497) [side 1] = 2 Na(+) (MNXM27) [side 2] + chloride (MNXM735978) [side 2] + D-leucine (MNXM8497) [side 2]
Mass and charge balanced. Transport between compartments.

The same reaction in each source database:
- Rhea 75323: D-leucine(out) + chloride(out) + 2 Na(+)(out) = D-leucine(in) + chloride(in) + 2 Na(+)(in)
